Cellular model summarizing S
Resistance against Sclerotinia sclerotiorum in soybean involves a reprogramming of the phenylpropanoid pathway and up‐regulation of antifungal activity targeting ergosterol biosynthesis. Ashish Ranjan, et al. Plant Biotechnol J. 2019 Aug;17(8):1567-1581. PMC6662107, F7

Cellular model summarizing S. sclerotiorum resistance mechanisms in soybean. Black line = induction/suppression of a process, red line = secretion/release, blue line = bioconversion, dashed orange line = translocation of a metabolite, purple asterisk (*) = down‐regulation in resistant response, green asterisk (*) = up‐regulation in resistant response, JA = jasmonic acid, JA‐Ile = jasmonic acid‐isoleucine.
